Pathway figure: Transcriptomic Response Analysis of Escherichia coli to Palladium Stress
Paper: Transcriptomic Response Analysis of Escherichia coli to Palladium Stress. Nadeem Joudeh, et al. Front Microbiol. 2021;12:741836. PMC8533678, F3

Caption: Palladium (Pd) stress effects on genes related to carbohydrate transport, carbohydrate metabolism and energy production pathways, namely, glucose transport and metabolism (A), glycerol transport and metabolism (B), other sugars transport and metabolism (C), fermentation (D), beta-oxidation cycle (E), aromatic amino acids synthesis (F), and anaerobic respiration (G). In panels (A–F), green gene names represent up-regulated genes, red names represent down-regulated genes, and black names represent unaffected genes. In panel (D), blue color represents fermentation end products. In panel (G), green and red colors represent up-regulated and down-regulated parts of anaerobic respiration pathways, respectively. In panel (A), the three native glycolytic pathways in E. coli are demonstrated: Embden-Meyerhof pathway (EMP), oxidative pentose-phosphate pathway (OPPP), and Entner-Doudoroff pathway (EDP). The full names of abbreviated compounds are DHAP, dihydroxyacetone phosphate; KDPG, 2-Keto-3-deoxy-6-phosphogluconate; DHA, dihydroxyacetone; KDG, 2-dehydro-3-deoxy-D-gluconate; TCA, tricarboxylic acid cycle; DMSO, dimethyl sulfoxide; and TMAO, Trimethylamine N-oxide.
